Reaction: acetate (MNXM26) + a [protein] alpha-D-galactosamine (MNXM8490) = a Tn antigen (MNXM739754) + H2O (WATER)
Mass and charge balanced.
Compounds:
- acetate (MNXM26; chebi:30089), C2H3O2, charge -1, SMILES CC(=O)[O-]
- a [protein] alpha-D-galactosamine (MNXM8490; metacycM:CPD-8572), C9H16N2O6*3, charge 1, SMILES [*]N[C@H](C([*])=O)C([*])O[C@H]1O[C@H](CO)[C@H](O)[C@H](O)[C@H]1[NH3+]
- a Tn antigen (MNXM739754; metacycM:D-Gal-NAc--Glycoproteins), C11H17N2O7*3, charge 0, SMILES [*]N[C@H](C([*])=O)C([*])O[C@H]1O[C@H](CO)[C@H](O)[C@H](O)[C@H]1NC(C)=O
- H2O (WATER; mnx:WATER), H2O, charge 0, SMILES [H]O[H]

The same reaction in each source database:
- MetaCyc: a Tn antigen + H2O => a [protein] alpha-D-galactosamine + acetate

Names: N-acetylgalactosaminoglycan deacetylase
EC numbers: 3.1.1.58 (N-acetylgalactosaminoglycan deacetylase)
Source identifiers: MetaCyc 3.1.1.58-RXN
MetaNetX MNXR115240
